Pyruvate Alanine Serine Interconversions in Methanococcus maripaludis
Subsystem of Richards2016 - Genome-scale metabolic reconstruction of Methanococcus maripaludis (iMR539) (BioModels BIOMD0000001099), a genome-scale metabolic model of Methanococcus maripaludis. It holds 1 reaction and 1 gene.

1. L-Alanine:NAD+ oxidoreductase (deaminating), EC 1.4.1.1
   H2O + L-Alanine + NAD ⇌ H+ + NADH + NH3 + Pyruvate  (cytosol)
   Genes: MMP1513